Pathway: pentose phosphate pathway
Organism: Agathobacter rectalis (strain ATCC 33656 / DSM 3377 / JCM 17463 / KCTC 5835 / VPI 0990) (Eubacterium rectale)

Class: Carbohydrate degradation

Sub-pathway: D-glyceraldehyde 3-phosphate and beta-D-fructose 6-phosphate from D-ribose 5-phosphate and D-xylulose 5-phosphate (non-oxidative stage)
Step 2 of 3: Transaldolase, gene tal (EUBREC_2461), UniProt C4ZF71, EC 2.2.1.2
  D-sedoheptulose 7-phosphate + D-glyceraldehyde 3-phosphate = D-erythrose 4-phosphate + beta-D-fructose 6-phosphate [RHEA:17053]
  Location: Cytoplasm
  Function: Transaldolase involved in the non-oxidative phase in the pentose phosphate pathway. Catalyzes the reversible conversion of sedoheptulose-7-phosphate and D-glyceraldehyde 3-phosphate into erythrose-4-phosphate and beta-D-fructose 6-phosphate. Transaldolase is important for the balance of metabolites in the pentose-phosphate pathway.
  Evidence for the pathway: by sequence model
